MNXR198187: 2,3-dihydroxybenzenesulfonate 2,3-dioxygenase

Reaction: 2-oxohex-3-enedioic acid + H(+) + sulfite = 2,3-dihydroxybenzenesulfonate + O2 + H2O
Mass and charge balanced.
Compounds:
- 2-oxohex-3-enedioic acid (MNXM1371232; chebi:64927), C6H6O5, charge 0, SMILES O=C(O)CC=CC(=O)C(=O)O
- H(+) (MNXM1; mnx:PROTON), H, charge 1, SMILES [H+]
- sulfite (MNXM726339; chebi:17359), O3S, charge -2, SMILES O=S([O-])[O-]
- 2,3-dihydroxybenzenesulfonate (MNXM2772; chebi:33565), C6H5O5S, charge -1, SMILES O=S(=O)([O-])C1=C(O)C(O)=CC=C1
- O2 (MNXM735438; chebi:15379), O2, charge 0, SMILES O=O
- H2O (WATER; mnx:WATER), H2O, charge 0, SMILES [H]O[H]

The same reaction in each source database:
- ModelSEED rxn45782 (2,3-dihydroxybenzenesulfonate 2,3-dioxygenase): H2O + O2 + 3-Sulfocatechol = 2 H+ + Sulfite + (2Z,4E)-2-hydroxyhexa-2,4-dienedioate
